Candida albicans proteins for metabolic pathway
Description of the interaction between Candida albicans and macrophages by mixed and quantitative proteome analysis without isolation. Nao Kitahara, et al. AMB Express. 2015;5:41. PMC4503712, F3

Candida albicans proteins for metabolic pathway. C. albicans proteins whose syntheses were up- and downregulated are listed in Additional file . Here, squares denote proteins detected in this study. Red and blue squares indicate the fold changes of individual proteins.

Automatic matches of the figure's words to Homo sapiens gene names (unchecked): ADH5, MDH1, MDH2, ACO1
